Relations of Homo sapiens BEND3P2 in Comparative Toxicogenomics Database, through Pathway Commons

BEND3P2 is affected by S-(1,2-dichlorovinyl)-L-cysteine [PMID 35811015]; lipopolysaccharide [PMID 35811015].